Drug group: Aminosalicylic acid
KEGG drug group DG00638

Class
- Antibacterial
- DG01966  Antitubercular

Members
- D00162  Aminosalicylic acid (USP)
- D00875  Aminosalicylate sodium (USP)
- D05460  Phenyl aminosalicylate (USAN); Fenamisal (INN)

Comment
- ATC code: J04AA01
